Relations of Homo sapiens GALNT11 in Recon X, through Pathway Commons
Pathway Commons derived these pairs by rule from the database's reactions. Any PMIDs belong to those reactions, and may not test the pair.

GALNT11 catalyses a step that follows the step catalysed by SLC35A2 [PMID 8889805, 9010752, 9399569, 9562625, 9765313, 10767557 and 5 more].
GALNT11 catalyses a step that precedes the step catalysed by C1GALT1 [PMID 9765313, 10767557, 11677243, 12417297, 12507512, 12634319 and 1 more]; ENTPD4 [PMID 9556635, 9765313, 10393803, 10767557, 10858452, 12417297 and 3 more]; GCNT1 [PMID 9765313, 9915862, 10767557, 12417297, 12507512, 12634319 and 1 more]; ST6GALNAC1 [PMID 9765313, 10767557, 12417297, 12507512, 12634319, 15147861].
GALNT11 controls consumption of UDP-N-acetyl-D-galactosamine(2-) [PMID 9295285, 9394011, 9765313, 10767557, 12417297, 12507512 and 3 more].
GALNT11 controls production of Tn antigen [PMID 9765313, 10767557, 12417297, 12507512, 12634319, 15147861]; UDP(3-) [PMID 9295285, 9394011, 9765313, 10767557, 12417297, 12507512 and 3 more].